EC 6.3.4.14: biotin carboxylase

Class: Ligases (EC 6.-.-.-) > Forming carbon-nitrogen bonds (EC 6.3.-.-) > Other carbon--nitrogen ligases (EC 6.3.4.-)
Reaction catalysed:
- N(6)-biotinyl-L-lysyl-[protein] + hydrogencarbonate + ATP = N(6)-carboxybiotinyl-L-lysyl-[protein] + ADP + phosphate + H(+)
Rhea reactions: N(6)-biotinyl-L-lysyl-[protein] + hydrogencarbonate + ATP = N(6)-carboxybiotinyl-L-lysyl-[protein] + ADP + phosphate + H(+) (RHEA:13501)
Comments:
- This enzyme, part of an acetyl-CoA carboxylase complex, acts on a biotin carboxyl-carrier protein (BCCP) that has been biotinylated by EC 6.3.4.15.
- In some organisms the enzyme is part of a multi-domain polypeptide that also includes the carrier protein (e.g. mycobacteria).
- Yet in other organisms (e.g. mammals) this activity is included in a single polypeptide that also catalyzes the transfer of the carboxyl group from biotin to acetyl-CoA (see EC 6.4.1.2).
Cofactors recorded on its proteins: Mn(2+) (28), Mg(2+) (24), biotin (20)
Pathways recorded on its proteins:
- Lipid metabolism; malonyl-CoA biosynthesis; malonyl-CoA from acetyl-CoA (27)
- Amino-acid degradation; L-leucine degradation (3)
- Lipid metabolism; fatty acid biosynthesis (2)
- Lipid metabolism; mycolic acid biosynthesis (2)
- Secondary metabolite biosynthesis (1)
- Metabolic intermediate metabolism; propanoyl-CoA degradation; succinyl-CoA from propanoyl-CoA (1)

Swiss-Prot proteins (33 in 26 organisms):
- Allochromatium vinosum (strain ATCC 17899 / DSM 180 / NBRC 103801 / NCIMB 10441 / D) (Chromatium vinosum): accC (O52058)
- Arabidopsis thaliana (Mouse-ear cress): ACC1 (Q38970), ACC2 (F4I1L3), CAC2 (O04983)
- Bacillus subtilis (strain 168): accC1 (P49787), accC2 (O34544)
- Cryptosporiopsis sp. (strain 8999): dmxL1 (A0A4P8DJE6)
- Dictyostelium discoideum (Social amoeba): accA (Q54J08)
- Escherichia coli (strain K12): accC (P24182)
- Escherichia coli O157:H7: accC (Q8X9B6)
- Gallus gallus (Chicken): ACAC (P11029)
- Haemophilus influenzae (strain ATCC 51907 / DSM 11121 / KW20 / Rd): accC (P43873)
- Halalkalibacterium halodurans (strain ATCC BAA-125 / DSM 18197 / FERM 7344 / JCM 9153 / C-125) (Bacillus halodurans): accC (Q9KDS9)
- Haloferax mediterranei (strain ATCC 33500 / DSM 1411 / JCM 8866 / NBRC 14739 / NCIMB 2177 / R-4) (Halobacterium mediterranei): pccA (I3R7G3)
- Mycobacterium bovis (strain ATCC BAA-935 / AF2122/97): accA1 (P0A509)
- Mycobacterium leprae (strain TN): bccA (P46392)
- Mycobacterium tuberculosis (strain ATCC 25618 / H37Rv): accA1 (P9WPQ3), accA3 (P96890)
- Mycobacterium tuberculosis (strain CDC 1551 / Oshkosh): accA1 (P9WPQ2)
- Nostoc sp. (strain PCC 7120 / SAG 25.82 / UTEX 2576): accC (Q06862)
- Oryza sativa subsp. japonica (Rice): ACC1 (Q8S6N5), ACC2 (B9FK36)
- Populus euphratica (Euphrates poplar): P84546
- Populus trichocarpa (Western balsam poplar) (Populus balsamifera subsp. trichocarpa): POPTRDRAFT_831870 (B9HBA8), POPTR_0018s14250g (B9N843)
- Pseudomonas aeruginosa (strain ATCC 15692 / DSM 22644 / CIP 104116 / JCM 14847 / LMG 12228 / 1C / PRS 101 / PAO1): accC (P37798)
- Saccharomyces cerevisiae (strain ATCC 204508 / S288c) (Baker's yeast): ACC1 (Q00955), HFA1 (P32874)
- Saccharomyces cerevisiae (strain JAY291) (Baker's yeast): HFA1 (C7GRE4)
- Saccharomyces cerevisiae (strain Lalvin EC1118 / Prise de mousse) (Baker's yeast): HFA1 (C8ZF72)
- Saccharomyces cerevisiae (strain RM11-1a) (Baker's yeast): HFA1 (B3LM95)
- Saccharomyces cerevisiae (strain YJM789) (Baker's yeast): HFA1 (A6ZMR9)
- Schizosaccharomyces pombe (strain 972 / ATCC 24843) (Fission yeast): cut6 (P78820)
